GEMIN5: innate immunity interactions
Curated in InnateDB. Organism: Homo sapiens.

- BMI1 physically associates with GEMIN5 (physical association). coimmunoprecipitation, epithelial cell, prostate gland, PMID 24457600